Organism: Delftia acidovorans (strain DSM 14801 / SPH-1)

Sub-pathway: isopentenyl diphosphate from 1-deoxy-D-xylulose 5-phosphate
Step 3 of 6: 4-diphosphocytidyl-2-C-methyl-D-erythritol kinase, gene ispE (Daci_5432), UniProt A9BP16, EC 2.7.1.148
  4-CDP-2-C-methyl-D-erythritol + ATP = 4-CDP-2-C-methyl-D-erythritol 2-phosphate + ADP + H(+) [RHEA:18437]
  Evidence for the pathway: by sequence model

Pathway: isopentenyl diphosphate biosynthesis via DXP pathway (isoprenoid biosynthesis) in Delftia acidovorans (strain DSM 14801 / SPH-1).
